acyl-CoA (Saccharomyces cerevisiae): relations recorded in KEGG
Pathway Commons derived these pairs by rule from the database's reactions. Any PMIDs belong to those reactions, and may not test the pair.

acyl-CoA is used to produce 1,2-diacyl-sn-glycero-3-phosphocholine(1+) [PMID 16243729, 16704971, 16864775, 17182612, 18195019, 18458083 and 1 more]; 1-acylglycerone 3-phosphate; 1-phosphatidyl-1D-myo-inositol [PMID 18094042, 18772128]; Lecithin; Phosphatidylserine; Phosphatidylserine [PMID 18287005, 18458083, 18772128]; cardiolipin [PMID 15152008, 19075029]; phosphatidylethanolamine [PMID 18195019, 18287005, 18458083, 18772128, 18781350, 19351971]; phosphatidylglycerol [PMID 20025994].
acyl-CoA reacts with 1-O-acyl-sn-glycero-3-phosphocholine(1+) [PMID 16243729, 16704971, 16864775, 17182612, 18195019, 18458083 and 1 more]; 1-acyl-sn-glycero-3-phospho-D-myo-inositol [PMID 18094042, 18772128]; 1-acyl-sn-glycero-3-phosphoethanolamine [PMID 18195019, 18287005, 18458083, 18772128, 18781350, 19351971]; 1-acyl-sn-glycero-3-phosphoglycerol [PMID 20025994]; 1-acyl-sn-glycero-3-phosphoserine [PMID 18287005, 18458083, 18772128]; 2-monolysocardiolipin [PMID 15152008, 19075029]; dihydroxyacetone phosphate.